MNXR135422: reaction in the MetaNetX namespace

Reaction: 7-chlorotetracycline (MNXM46525) + NADP(+) (MNXM5) + H2O (WATER) = Amino group donor (MNXM7060) + 2 Activated methyl group (MNXM730259) + 4-dedimethylamine-4-oxo-anhydro-7-Cl-tetracycline (MNXM735053) + O2 (MNXM735438) + NADPH (MNXM738702)
Not balanced or not checked.
Compounds:
- 7-chlorotetracycline (MNXM46525; chebi:133598), C22H22ClN2O8, charge -1, SMILES C[NH+](C)[C@@H]1C([O-])=C(C(N)=O)C(=O)[C@@]2(O)C(O)=C3C(=O)C4=C([O-])C=CC(Cl)=C4[C@@](C)(O)[C@H]3C[C@@H]12
- NADP(+) (MNXM5; chebi:58349), C21H25N7O17P3, charge -3, SMILES NC(=O)C1=CC=C[N+]([C@@H]2O[C@H](COP(=O)([O-])OP(=O)([O-])OC[C@H]3O[C@@H](N4C=NC5=C4N=CN=C5N)[C@H](OP(=O)([O-])[O-])[C@@H]3O)[C@@H](O)[C@H]2O)=C1
- H2O (WATER; mnx:WATER), H2O, charge 0, SMILES [H]O[H]
- Amino group donor (MNXM7060; keggC:C11349)
- Activated methyl group (MNXM730259; seedM:cpd13342)
- 4-dedimethylamine-4-oxo-anhydro-7-Cl-tetracycline (MNXM735053; chebi:28392), C20H14ClNO8, charge 0, SMILES CC1=C2C[C@H]3C(=O)C(O)=C(C(N)=O)C(=O)[C@@]3(O)C(=O)C2=C(O)C2=C(O)C=CC(Cl)=C12
- O2 (MNXM735438; chebi:15379), O2, charge 0, SMILES O=O
- NADPH (MNXM738702; chebi:57783), C21H26N7O17P3, charge -4, SMILES NC(=O)C1=CN([C@@H]2O[C@H](COP(=O)([O-])OP(=O)([O-])OC[C@H]3O[C@@H](N4C=NC5=C4N=CN=C5N)[C@H](OP(=O)([O-])[O-])[C@@H]3O)[C@@H](O)[C@H]2O)C=CC1

The same reaction in each source database:
- ModelSEED rxn06916: NADPH + O2 + H+ + 4-Dedimethylamine-4-oxo-anhydro-7-Cl-tetracycline + 2 Activated methyl group + Amino group donor = H2O + NADP + Chlortetracycline
